Candidate Homo sapiens genes, from OCR of the figure and alias matching: EGFR, EEA1, SMAD2, SMAD3, EGF

Caption: The figure depicts several types of signaling thought to occur from endosomes, as discussed in the text. Distinct systems are superimposed on the minimum number of endosomal compartments consistent with the presently available data. The figure is an amalgam of data from a number of systems and cell types; thus, only a subset of the indicated signaling events would be expected to occur in any particular cell type. Ligand-induced dimerization of EGF (EGFR) Trk, TGFβ (TGFβR)and Notch is not shown to reduce complexity of the figure. I, internalization; R, recycling; D, degradation; EE, early endosomes; SE/LE, sorting/late endosomes. Endocytic and signaling pathways are shown as broken and solid lines, respectively.
Paper: Signaling on the endocytic pathway. Mark von Zastrow, et al. Curr Opin Cell Biol. ;19(4):436-445. PMC1992519, Figure 2
Pathway figure: Signaling on the endocytic pathway
